Protein import into peroxisomes of PTS1-containing proteins by the PEX5 receptor, and recycling of the PEX5 receptor (Human)
GO-CAM causal activity model. Organism: Homo sapiens.
Gene products: PEX1, PEX10, PEX12, PEX13, PEX14, PEX2, PEX26, PEX5, PEX6, TRIM37, USP9X

Steps, upstream to downstream:
1. protein-membrane adaptor activity, enabled by PEX26 [PMID 12717447]
   input: PEX6 [PMID 12717447]; PEX1 [PMID 12717447]
   occurs in: peroxisomal membrane [PMID 12717447]
   part of: protein to membrane docking [PMID 12717447]
   directly positively regulates (+) step 15 (PEX1 membrane protein dislocase activity) [PMID 12717447]; step 13 (PEX6 membrane protein dislocase activity) [PMID 12717447]
2. ubiquitin protein ligase activity, enabled by TRIM37 [PMID 28724525]
   input: PEX5 [PMID 28724525]
   occurs in: peroxisomal membrane [PMID 28724525]
   part of: protein monoubiquitination (part of protein stabilization) [PMID 28724525]
   directly positively regulates (+) step 17 (PEX5 protein carrier activity) [PMID 28724525]
3. cysteine-type deubiquitinase activity, enabled by USP9X [PMID 22371489]
   occurs in: cytosol [PMID 22371489]
   part of: monoubiquitinated protein deubiquitination (part of protein import into peroxisome matrix, receptor recycling) [PMID 22371489]
   directly positively regulates (+) step 16 (PEX5 peroxisome signal sequence receptor activity) [PMID 22371489]
4. protein-macromolecule adaptor activity, enabled by PEX14 [PMID 11438541, PMID 24235149]
   input: PEX5 [PMID 11438541, PMID 24235149]
   occurs in: peroxisomal membrane [PMID 19197237]
   part of: protein import into peroxisome matrix, docking [PMID 11438541]
   directly positively regulates (+) step 6 (PEX14 transmembrane protein transporter activity) [PMID 11438541, PMID 24235149]; step 5 (PEX13 transmembrane protein transporter activity) [PMID 11438541, PMID 24235149]
5. transmembrane protein transporter activity, enabled by PEX13 [PMID 28765278]
   input: PEX5 [PMID 28765278]
   occurs in: peroxisomal membrane [PMID 28765278]
   part of: protein import into peroxisome matrix, translocation [PMID 28765278]
   directly positively regulates (+) step 7 (PEX5 protein carrier activity) [PMID 30414318]
6. transmembrane protein transporter activity, enabled by PEX14 [PMID 28765278]
   input: PEX5 [PMID 28765278]
   occurs in: peroxisomal membrane [PMID 19197237]
   part of: protein import into peroxisome matrix, translocation [PMID 28765278]
   directly positively regulates (+) step 7 (PEX5 protein carrier activity) [PMID 30414318]
7. protein carrier activity, enabled by PEX5 [PMID 21976670]
   occurs in: peroxisomal matrix [PMID 24662292]
   part of: protein import into peroxisome matrix [PMID 21976670]
   directly positively regulates (+) step 10 (PEX10 transmembrane protein transporter activity) [PMID 21976670]; step 9 (PEX2 transmembrane protein transporter activity) [PMID 21976670]; step 8 (PEX12 transmembrane protein transporter activity) [PMID 21976670]
8. transmembrane protein transporter activity, enabled by PEX12 [PMID 35768507]
   input: PEX5 [PMID 35768507]
   occurs in: peroxisomal membrane [PMID 9922452]
   part of: protein import into peroxisome matrix, substrate release (part of protein import into peroxisome matrix, receptor recycling) [PMID 35768507]
   directly positively regulates (+) step 11 (PEX2 ubiquitin protein ligase activity) [PMID 35768507]
9. transmembrane protein transporter activity, enabled by PEX2 [PMID 35768507]
   input: PEX5 [PMID 35768507]
   occurs in: peroxisomal membrane [PMID 12751901]
   part of: protein import into peroxisome matrix, substrate release (part of protein import into peroxisome matrix, receptor recycling) [PMID 35768507]
   directly positively regulates (+) step 11 (PEX2 ubiquitin protein ligase activity) [PMID 35768507]
10. transmembrane protein transporter activity, enabled by PEX10 [PMID 35768507]
   input: PEX5 [PMID 35768507]
   occurs in: peroxisomal membrane [PMID 9922452]
   part of: protein import into peroxisome matrix, substrate release (part of protein import into peroxisome matrix, receptor recycling) [PMID 35768507]
   directly positively regulates (+) step 11 (PEX2 ubiquitin protein ligase activity) [PMID 35768507]
11. ubiquitin protein ligase activity, enabled by PEX2 [PMID 35768507]
   input: PEX5 [PMID 35768507]
   occurs in: peroxisomal membrane [PMID 12751901]
   part of: protein monoubiquitination (part of protein import into peroxisome matrix, substrate release (part of protein import into peroxisome matrix, receptor recycling)) [PMID 35768507]
   directly positively regulates (+) step 14 (PEX1 ubiquitin-modified protein reader activity) [PMID 35768507]; step 12 (PEX6 ubiquitin-modified protein reader activity) [PMID 35768507]
12. ubiquitin-modified protein reader activity, enabled by PEX6 [PMID 19208625]
   input: PEX5 [PMID 19208625]
   occurs in: peroxisome [PMID 11439091, PMID 16854980]
   part of: protein import into peroxisome matrix, receptor recycling [PMID 19208625]
   directly positively regulates (+) step 13 (PEX6 membrane protein dislocase activity) [PMID 19208625]
13. membrane protein dislocase activity, enabled by PEX6 [PMID 16854980]
   input: PEX5 [PMID 16854980]
   occurs in: peroxisome [PMID 16854980]
   part of: protein unfolding (part of protein import into peroxisome matrix, receptor recycling) [PMID 16854980]
   directly positively regulates (+) step 16 (PEX5 peroxisome signal sequence receptor activity) [PMID 16854980]
14. ubiquitin-modified protein reader activity, enabled by PEX1 [PMID 19208625]
   input: PEX5 [PMID 19208625]
   occurs in: peroxisome [PMID 16854980]
   part of: protein import into peroxisome matrix, receptor recycling [PMID 19208625]
   directly positively regulates (+) step 15 (PEX1 membrane protein dislocase activity) [PMID 19208625]
15. membrane protein dislocase activity, enabled by PEX1 [PMID 16854980]
   input: PEX5 [PMID 16854980]
   occurs in: peroxisome [PMID 16854980]
   part of: protein unfolding (part of protein import into peroxisome matrix, receptor recycling) [PMID 16854980]
   directly positively regulates (+) step 16 (PEX5 peroxisome signal sequence receptor activity) [PMID 16854980]
16. peroxisome signal sequence receptor activity, enabled by PEX5 [PMID 21976670]
   occurs in: cytosol [PMID 16314507]
   part of: protein import into peroxisome matrix [PMID 21976670]
   directly positively regulates (+) step 17 (PEX5 protein carrier activity)
17. protein carrier activity, enabled by PEX5 [PMID 21976670]
   occurs in: cytosol [PMID 16314507]
   part of: protein import into peroxisome matrix [PMID 21976670]
   directly positively regulates (+) step 4 (PEX14 protein-macromolecule adaptor activity)